Respiratory chain complex I (nuclear encoded subunits), mitochondrial
Organism: Bos taurus
Source: CORUM 5.0

Subunits:
- NDUFA1
- NDUFA10
- NDUFA11
- NDUFA12
- NDUFA13
- NDUFA2
- NDUFA3
- NDUFA4
- NDUFA5
- NDUFA6
- NDUFA7
- NDUFA8
- NDUFA9
- NDUFAB1
- NDUFB1
- NDUFB10
- NDUFB11
- NDUFB2
- NDUFB3
- NDUFB4
- NDUFB5
- NDUFB6
- NDUFB7
- NDUFB8
- NDUFB9
- NDUFC1
- NDUFC2
- NDUFS1
- NDUFS2
- NDUFS3
- NDUFS4
- NDUFS5
- NDUFS6
- NDUFS7
- NDUFS8
- NDUFV1
- NDUFV2
- NDUFV3